Reaction: water (CHEBI:15377) + single-stranded DNA (CHEBI:9160) => 5'-end 2'-deoxyribonucleotide(2-) residue (CHEBI:136412) + 2'-deoxynucleoside 3'-monophosphate(2-) (CHEBI:131705) + hydron (CHEBI:15378)

Catalytic residues:
- Asp258 (Asp258 in PDB 1ako chain A, CATH 3.60.10.10): metal ligand
- Asn153 (Asn153 in PDB 1ako chain A, CATH 3.60.10.10): activator, electrostatic stabiliser, hydrogen bond donor, metal ligand
- Asp229 (Asp229 in PDB 1ako chain A, CATH 3.60.10.10): activator, electrostatic stabiliser, hydrogen bond acceptor
- Asn7 (Asn7 in PDB 1ako chain A, CATH 3.60.10.10): activator, electrostatic stabiliser, hydrogen bond donor
- Glu34 (Glu34 in PDB 1ako chain A, CATH 3.60.10.10): metal ligand
- His259 (His259 in PDB 1ako chain A, CATH 3.60.10.10): hydrogen bond acceptor, hydrogen bond donor, proton acceptor, proton donor
- Asp151 (Asp151 in PDB 1ako chain A, CATH 3.60.10.10): hydrogen bond acceptor, hydrogen bond donor, metal ligand, proton acceptor, proton donor

Mechanism proposal 1 (rating 3 of 3): The phosphodiester bond is cleaved at the 3' end to leave a free 3' OH group and a phosphorylated 5' end. This occurs through the nucleophilic attack of a water molecule, activated by deprotonation from His 259 which is itself primed through hydrogen bonding contacts with Asp 229. The bond formed between the water molecule and the phosphorous atom allows a pentavalent phosphate transition state to develop, stabilised by electrostatic contacts from a Mg(II) ion at the active site. This collapses to release the products and cleave the DNA backbone, following protonation of the 3' by Asp 151's side chain, which is primed by contacts with Asn 7 and Asn 153 to ensure that it is protonated at physiological pH.
Step 1. His259 deprotonates water, which attacks the phosphate of DNA in a nucleophilic substitution that results in the cleavage of the phosphate bond, the 5' end of the DNA molecule reprotonates from Asp151.
Step 2. Asp151 deprotonates His259.
Chemical components: inferred reaction step, overall product formed, bimolecular nucleophilic substitution, hydrolysis, native state of enzyme regenerated, overall reactant used, proton transfer
References: (PMID:9057832); (PMID:7885481); (PMID:8092679)

The enzyme is exodeoxyribonuclease III (EC 3.1.11.2), M-CSA entry 160. Reference protein: xthA (P09030) of Escherichia coli (strain K12).
Exonuclease III from Escherichia coli is a multifunctional enzyme which is able to cleave DNA in order to facilitate the removal of a particular base to create an AP site. This process occurs during replication, allowing incorrectly placed base pairs to be removed and replaced by the correct one. The efficiency of this process is essential to protect Escherichia coli from the damaging effects of mutations, and enables the fidelity of DNA polymerase activity to be increased by over 1000 times.
